Apoptosis induced DNA fragmentation

Organism: Homo sapiens
Source: Reactome R-HSA-140342; GO: apoptotic DNA fragmentation (GO:0006309)

Parent pathway: Apoptotic execution phase

DNA fragmentation in response to apoptotic signals is achieved, in part, through the activity of apoptotic nucleases, termed DNA fragmentation factor (DFF) or caspase-activated DNase (CAD) (reviewed in Widlak and Garrard, 2005). In non-apoptotic cells, DFF is a nuclear heterodimer consisting of a 45 kD chaperone and inhibitor subunit (DFF45)/inhibitor of CAD (ICAD-L)] and a 40 kD nuclease subunit (DFF40/CAD)( Liu et al. 1997, 1998; Enari et al. 1998). During apoptosis, activated caspase-3 or -7 cleave DFF45/ICAD releasing active DFF40/CAD nuclease. The activity of DFF is tightly controlled at multiple stages. During translation, DFF45/ICAD, Hsp70, and Hsp40 proteins play a role in insuring the appropriate folding of DFF40 during translation(Sakahira and Nagata, 2002). The nuclease activity of DFF40 is enhanced by the chromosomal proteins histone H1, Topoisomerase II and HMGB1/2(Widlak et al., 2000). In addition, the inhibitors (DFF45/35; ICAD-S/L) are produced in stoichiometric excess (Widlak et al., 2003).
Evidence (PubMed): 10318789, 12748178, 15723341, 9422506, 10713148

Steps, following the curated links (steps without a link are placed after those that make their inputs):

(1) Association of DFF40 with DFF45
DNA Fragmentation Factor (DFF), is a heterodimer of 40 kDa (DFF40) and 45 kDa (DFF45) subunits (Liu et al., 1997). DFF45 (ICAD) appears to act as a chaperone for DFF40 (CAD) during its synthesis, remaining complexed with it to inhibit its DNase activity (Enari et al., 1998). The complex could exist as: a DFF40:DFF45 heterodimer, a (DFF40:DFF45)2 heterotetramer or a (DFF40:DFF40:DFF45:DFF45) heterotetramer (Lechardeur et al., 2005).
Reaction: 2 DFFB + 2 DFFA => DFFA:DFFB
Takes place in: cytosol
Where:
  DFFA:DFFB = complex of 2 DFFB, 2 DFFA
Evidence (PubMed): 16204257, 9108473, 9422506
Followed by: step 2

(2) Association of DFF with alpha:beta importin
The translocation of the DFF complex from the cytoplasm to the nucleus is mediated by the importin alfa/beta heterodimer. Both DFF40 and DFF45 possess NLS at their C-termini that interact directly with the importin alfa/beta heterodimer. However, DFF complex binds more tightly compared with the individual subunits and C-termini of both subunits are required for DFF nuclear import (Neimanis et al., 2007).
Reaction: KPNA1:KPNAB1 + DFFA:DFFB => DFF:associated with the importin-alpha:importin-beta complex
Takes place in: cytosol
Where:
  KPNA1:KPNAB1 = complex of KPNB1, KPNA1
  DFF:associated with the importin-alpha:importin-beta complex = complex of KPNA1:KPNAB1, DFFA:DFFB
Evidence (PubMed): 17938174
Followed by: step 3

(3) Translocation of DFF to the nucleus
DFF associated with alpha-importin:beta-importin is translocated to the nucleus (Neimanis et al., 2007)
Reaction: DFF:associated with the importin-alpha:importin-beta complex [cytosol] => DFF:associated with the importin-alpha:importin-beta complex [nucleoplasm]
Evidence (PubMed): 17938174
Followed by: step 4

(4) DFF dissociates from importin-alpha:importin-beta
Based on known mechanism of importin-alpha:importin-beta mode of action, cargo imported to the nucleus dissociates from the importin alpha/beta complex in a Ran:GTP-dependent manner. Dissociation of the DFF complex from the importin alpha/beta complex is therefore assumed. Ran:GTP is not shown as its role has not been studied in the context of the DFF complex (Neimanis et al. 2007).
Reaction: DFF:associated with the importin-alpha:importin-beta complex => DFFA:DFFB + importin-alpha:importin-beta complex
Takes place in: nucleoplasm
Where:
  importin-alpha:importin-beta complex = complex of KPNA1, KPNB1
Evidence (PubMed): 17938174
Followed by: step 5

(5) Caspase 3-mediated cleavage of DFF45 (117)
Caspase-3 cleaves the DFF45 subunit of the DFF45:DFF40 complex at two sites to generate an active DNA fragmentation factor. One site of cleavage is between residues 117,118 (Liu et al., 1997).
Reaction: DFFA:DFFB => Caspase cleaved DFFA (117)
Takes place in: nucleoplasm
Catalyst: active caspase-3, cysteine-type endopeptidase activity (EC 3.4.22.-)
Where:
  Caspase cleaved DFFA (117) = complex of 2 DFFB, 2 DFFA(118-331), 2 DFFA(1-117)
  active caspase-3 = complex of 2 CASP3 dimer
  CASP3 dimer = complex of CASP3(29-175), CASP3(176-277)
Evidence (PubMed): 9108473, 9422506
Followed by: step 6

(6) Cleavage of DFF45 (224) by caspase-3
Caspase-3 cleaves DFF45 between residues 224,225.
Reaction: Caspase cleaved DFFA (117) => caspase-3-cleaved DFFA (117,224):DFFB complex
Takes place in: nucleoplasm
Catalyst: active caspase-3, cysteine-type endopeptidase activity (EC 3.4.22.-)
Where:
  caspase-3-cleaved DFFA (117,224):DFFB complex = complex of 2 DFFB, 2 DFFA(118-224), 2 DFFA(225-331), 2 DFFA(1-117)
Evidence (PubMed): 9108473
Followed by: step 7

(7) Cleaved fragments of DFF45 dissociate from DFF40
Following caspase-3 cleavage, the fragments of DFF45 dissociate from DFF40, the active component of DFF (Liu et al. 1998).
Reaction: caspase-3-cleaved DFFA (117,224):DFFB complex => 2 DFFB + 2 DFFA(118-224) + 2 DFFA(225-331) + 2 DFFA(1-117)
Takes place in: nucleoplasm
Evidence (PubMed): 9108473
Followed by: step 8

(8) Homodimerization of DFF40
Following its release from DFF45, DFF40 forms homodimers, which are the basic structures of the enzymatically active nuclease (Woo et al., 2004). Following dimerization, DFF40 can further oligomerize forming units containing at least 4 monomers (Liu et al., 1999; Widlak et al., 2003).
Reaction: 2 DFFB => DFF40 homodimer
Takes place in: nucleoplasm
Where:
  DFF40 homodimer = complex of 2 DFFB
Evidence (PubMed): 10318789, 12748178, 15149602
Followed by: step 9

(9) Association of DFF40 with chromatin
Direct interactions between the histone H1 C-terminal domain and DFF40/CAD possibly target the nuclease to chromatin linker DNA promoting the linker DNA cleavage during the terminal stages of apoptosis (Widlak et al., 2005). Noteworthy, it has been reported that DFF40/DFF45 complexes could also associate with chromatin and be activated with caspase-3 in DNA-bound state (Korn et al., 2005).
Reaction: DFF40 homodimer/homooligomer + Histone H1 bound chromatin DNA => DFF40 associated with chromatin
Takes place in: nucleoplasm
Where:
  DFF40 homodimer/homooligomer = any of DFF40 homodimer, DFF40 homooligomer
  Histone H1 bound chromatin DNA = complex of DNA, Histone H1
  Histone H1 = any of H1F0 (H1-0), HIST1H1A (H1-1), HIST1H1C (H1-2), HIST1H1D (H1-3), HIST1H1E (H1-4), HIST1H1B (H1-5)
  DFF40 associated with chromatin = complex of DFF40 homodimer/homooligomer, Histone H1 bound chromatin DNA
Evidence (PubMed): 10318789, 15572351, 15910001
Followed by: step 10

(10) Cleavage of DNA by DFF40
The DFF40 cleaves DNA substrates to generate fragments possessing ends with 5’-phosphate and 3’-hydroxyl groups, and generates exclusively double strand breaks (primarily blunt ends). It has some sequence preferences on naked DNA substrates and prefers purine/pyrimidine blocks with rotational symmetry (Widlak et al., 2000). DFF is both a deoxyribonucleotide-specific and a double-strand-specific endonuclease (Hanus et al., 2008).
Reaction: DFF40 associated with chromatin => DFF40 homodimer/homooligomer + DFF cleaved DNA
Takes place in: nucleoplasm
Catalyst: DFF40 associated with chromatin, DNA nuclease activity (active unit: DFF40 homodimer)
Activated by: HMGB1/HMGB2- bound chromatin
Where:
  DFF cleaved DNA = complex of DFF cleaved DNA fragments, Histone H1
  HMGB1/HMGB2- bound chromatin = complex of DNA, HMGB1/HMGB2
  HMGB1/HMGB2 = any of HMGB1, HMGB2
Evidence (PubMed): 10713148, 18283539

(11) Association of HMGB1/HMGB2 with chromatin
The major HMG-box-containing chromatin proteins HMGB1 and HMGB2 stimulate DNA cleavage by DFF40/CAD (Liu et al., 1998; Toh et al., 1998; Widlak et al., 2000). Changes in DNA conformation following HMG-box binding makes the substrate more accessible to cleavage by DFF40/CAD nuclease and thus may contribute to preferential linker DNA cleavage during apoptosis (Kalinowska-Herok and Widlak., 2008).
Reaction: DNA + HMGB1/HMGB2 => HMGB1/HMGB2- bound chromatin
Takes place in: nucleoplasm
Evidence (PubMed): 9671700, 9784391, 18239742

(12) Translocation of caspase-3 to the nucleus
Active caspase-3 is translocated from the cytoplasm to the nucleus during progression through apoptosis (Kamada et al., 2005).
Reaction: Caspase-3 [cytosol] => active caspase-3 [nucleoplasm]
Where:
  Caspase-3 = complex of 2 Caspase-3 heterodimer
  Caspase-3 heterodimer = complex of CASP3(29-175), CASP3(176-277)
Evidence (PubMed): 15569692
Follows, from another pathway: Activation of caspase-3 (in Ligand-independent caspase activation via DCC); Cleavage of Procaspase-3 by the apoptosome (in Activation of caspases through apoptosome-mediated cleavage); Dissociation of Caspase-3 from DIABLO:XIAP:Caspase-3 (in SMAC(DIABLO)-mediated dissociation of IAP:caspase complexes)

Genes (13): CASP3, DFFA, DFFB, H1-0, H1-1, H1-2, H1-3, H1-4, H1-5, HMGB1, HMGB2, KPNA1, KPNB1